Alternate Carbon Metabolism in Saccharomyces cerevisiae S288C
Subsystem of OptFlux repository model iTO977, a genome-scale metabolic model of Saccharomyces cerevisiae S288C. It holds 7 reactions and 10 genes.

reaction | equation | compartment | EC | gene rule | PMID
glucan 1,4-alpha-glucosidase | glycogen_C24H42O21 -> D-Glucose | cytoplasm | - | GDB1 | -
D-arabinose 1-dehydrogenase (NAD) | NAD(+)_C21H27N7O14P2 + D-arabinose_C5H10O5 -> NADH_C21H29N7O14P2 + D-arabinono-1,4-lactone_C5H8O5 | cytoplasm | - | ARA2 | -
(R)-Lactate:ferricytochrome-c 2-oxidoreductase | 2 ferricytochrome c [mitochondrion] + D-lactate_C3H6O3 [cytoplasm] -> pyruvate_C3H4O3 [cytoplasm] + 2 ferrocytochrome c [mitochondrion] + 2 H(+) [mitochondrion] | several | 1.1.2.4 | (DLD3 and CYC1) or (DLD2 and CYC1) | -
Endopolygalacturonase (extracellular) | Pectin <-> D-Galacturonate_C6H10O7 | extracellular | - | PGU1 | -
L-Lactaldehyde:NADP+ 1-oxidoreductase | methylglyoxal_C3H4O2 + NADPH_C21H30N7O17P3 -> NADP(+)_C21H28N7O17P3 + L-Lactaldehyde_C3H6O2 | cytoplasm | - | GRE2 | -
1,6-beta-glucan synthase | UDPglucose_C15H24N2O17P2 -> 1,6-beta-D-Glucan_C18H32O16 + UDP_C9H14N2O12P2 | cytoplasm | - | SKN1 or KRE6 | -
(R,R)-butanediol dehydrogenase | NAD(+)_C21H27N7O14P2 + (R,R)-2,3-Butanediol_C4H10O2 -> NADH_C21H29N7O14P2 + (R)-Acetoin_C4H8O2 | cytoplasm | - | BDH1 | -